25-Hydroxycholesterol
Organism: Mus musculus

Receptors in cell-cell communication lists:
- Abca1 (Phospholipid-transporting ATPase ABCA1): listed by MEBOCOST; metabolite transporter; PMID 16611739
- Esr1 (Estrogen receptor): listed by MEBOCOST; metabolite nuclear receptor; PMID 21304949
- Lpar3 (Lysophosphatidic acid receptor 3): listed by MEBOCOST; metabolite receptor
- Lpar4 (Lysophosphatidic acid receptor 4): listed by MEBOCOST; metabolite receptor
- Nr1h3 (Oxysterols receptor LXR-alpha): listed by MEBOCOST; metabolite nuclear receptor; PMID 20615454